Regulon: SgaR regulon
Organism: Erwinia carotovora subsp. atroseptica SCRI1043
Source: RegPrecise 3
Regulator type: Transcription factor
Regulation mode: repressor
Size: 5 genes in 2 operons
Method: comparative genomics reconstruction; positions are relative to the first gene's start codon
Biological process: Ascorbate utilization
Effector: Ascorbate-6-phosphate
Regulator family: LacI
Regulator locus tag: ECA3772
Regulog: SgaR - Enterobacteriales

Regulated operons:
- sgaA-sgaB-sgaT-tal. Site: ATCAGTTAGCGCTACCTTTT at -91 (score 5.3). Genes: sgaA (ECA3773): Ascorbate-specific PTS system, EIIA component (EC 2.7.1.-); sgaB (ECA3774): Ascorbate-specific PTS system, EIIB component (EC 2.7.1.69); sgaT (ECA3775): Ascorbate-specific PTS system, EIIC component; tal (ECA3776): Transaldolase (EC 2.2.1.2).
- sgaR. Site: AAAAGGTAGCGCTAACTGAT at -228 (score 5.3). Genes: sgaR (ECA3772): Ascorbate utilization transcriptional regulator SgaR, LacI family.
